A human disease entry

Genes
(FMAIT1) ITGB3 (integrin subunit beta 3)
(FMAIT2) ITGA2B (integrin subunit alpha 2b)
(FMAIT3) ITGA2 (integrin subunit alpha 2)

Name of this disease: Fetomaternal alloimmune thrombocytopenia
KEGG disease H02979
Also called: Neonatal alloimmune thrombocytopenia
Category: Hematologic disease

Fetomaternal alloimmune thrombocytopenia (FMAIT), also known as neonatal alloimmune thrombocytopenia (NAIT), is a relatively uncommon disease, but is the leading cause of severe thrombocytopenia in the newborn. Neonatal intracranial hemorrhage is a severe complication of this disease, resulting in irreversible damage to cranial nerves and potential neonatal death. It has been reported that FMAIT is caused by maternal alloantibodies against paternally-inherited platelet antigens, most frequently HPA-1a on integrin beta 3. Many other antibodies have been identified, but are rare.

Classification
Human diseases in ICD-11 classification > 03 Diseases of the blood or blood-forming organs > Coagulation defects, purpura or other haemorrhagic or related conditions > 3B64  Thrombocytopenia

Cross-references
ICD-11: 3B64.13
OMIM: 621264 621266 621267

References
Holzwarth ST et al. A point mutation c.473A > G of ITGB3 is responsible for the formation of the Wo(a) human platelet alloantigen. Transfusion 60:E5-E6 (2020) PMID:31859394 [FMAIT1]
Stam W et al. Fetal and neonatal alloimmune thrombocytopenia: Current pathophysiological insights and perspectives for future diagnostics and treatment. Blood Rev 59:101038 (2023) PMID:36581513 [FMAIT2]
Santoso S et al. A point mutation Thr(799)Met on the alpha(2) integrin leads to the formation of new human platelet alloantigen Sit(a) and affects collagen-induced aggregation. Blood 94:4103-11 (1999) PMID:10590055 [FMAIT3]
Espinoza JP et al. Fetal and neonatal alloimmune thrombocytopenia. Rev Obstet Gynecol 6:e15-21 (2013)
